Curated chemical-gene interactions, Comparative Toxicogenomics Database
Organism: organism not stated

Interactions in context:
- the compound binds to and results in increased activity of [CHRNA4 protein binds to CHRNB2 protein] (PMID 17115136, 18411066, 19967529)
- the compound binds to and results in increased activity of CHRNA7 protein (PMID 18411066, 19959243)

Compound: Varenicline (MeSH D000068580)
